GDF5
Organism: Homo sapiens
Protein name: Growth/differentiation factor 5

Ligands in cell-cell communication lists:
BMP3 (Bone morphogenetic protein 3): listed by OmniPath ligrecextra; inhibition
BMPR1B (Bone morphogenetic protein receptor type-1B): listed by HPMR (via LIANA); most lists have ligand and receptor the other way round
CHRD (Chordin): listed by OmniPath ligrecextra; inhibition
GREM1 (Gremlin-1): listed by OmniPath ligrecextra; inhibition
GREM2 (Gremlin-2): listed by OmniPath ligrecextra; inhibition
LEFTY1 (Left-right determination factor 1): listed by OmniPath ligrecextra; inhibition
LEFTY2 (Left-right determination factor 2): listed by OmniPath ligrecextra; inhibition
NBL1 (Neuroblastoma suppressor of tumorigenicity 1): listed by OmniPath ligrecextra; inhibition
NOG (Noggin): listed by OmniPath ligrecextra; inhibition; PMID 19956691, 21976273